MNXR167308: reaction in the MetaNetX namespace

Reaction: 12,18-didecarboxysiroheme (MNXM1100874) + 2 AH2 (MNXM1105763) + 2 S-adenosyl-L-methionine (MNXM1363767) = 2 5'-deoxyadenosine (MNXM1103313) + 2 acetate (MNXM26) + 2 A (MNXM35) + Fe-coproporphyrin III (MNXM53152) + 2 L-methionine (MNXM738804)
Not balanced or not checked.
Compounds:
- 12,18-didecarboxysiroheme (MNXM1100874; seedM:cpd35389), C40H38FeN4O12, charge -6, SMILES CC1=C(CCC(=O)[O-])C2=CC3=C(CCC(=O)[O-])C(C)=C4C=C5[C@@H](CCC(=O)[O-])[C@](C)(CC(=O)[O-])C6=[N+]5[Fe-2]5(N2C1=C[C+]1N5C(=C6)[C@@H](CCC(=O)[O-])[C@]1(C)CC(=O)[O-])N43
- AH2 (MNXM1105763; chebi:17499), H4*, charge 0, SMILES [H][*]([H])([H])[H]
- S-adenosyl-L-methionine (MNXM1363767; chebi:59789), C15H23N6O5S, charge 1, SMILES C[S+](CC[C@H]([NH3+])C(=O)[O-])C[C@H]1O[C@@H](N2C=NC3=C2N=CN=C3N)[C@H](O)[C@@H]1O
- 5'-deoxyadenosine (MNXM1103313; chebi:17319), C10H13N5O3, charge 0, SMILES C[C@H]1O[C@@H](N2C=NC3=C2N=CN=C3N)[C@H](O)[C@@H]1O
- acetate (MNXM26; chebi:30089), C2H3O2, charge -1, SMILES CC(=O)[O-]
- A (MNXM35; chebi:13193), H4*, charge 0, SMILES [H][*]([H])([H])[H]
- Fe-coproporphyrin III (MNXM53152; chebi:68438), C36H32FeN4O8, charge -4, SMILES CC1=C(CCC(=O)[O-])C2=CC3=[N+]4C(=CC5=C(C)C(CCC(=O)[O-])=C6C=C7C(C)=C(CCC(=O)[O-])C8=[N+]7[Fe-2]4(N2C1=C8)N56)C(C)=C3CCC(=O)[O-]
- L-methionine (MNXM738804; chebi:57844), C5H11NO2S, charge 0, SMILES CSCC[C@H]([NH3+])C(=O)[O-]

The same reaction in each source database:
- Rhea 37431: 12,18-didecarboxysiroheme + 2 AH2 + 2 S-adenosyl-L-methionine = Fe-coproporphyrin III + 2 5'-deoxyadenosine + 2 L-methionine + 2 acetate + 2 A + 2 H(+)
